Compound: Thymidine
KEGG compound C00214
Also called: Deoxythymidine

[Properties]
* Formula: C10H14N2O5
* Exact mass: 242.0903
* Mol weight: 242.23

[Reactions]
* ATP + Thymidine <=> ADP + dTMP (R01567, EC 2.7.1.145, 2.7.1.21)
* ADP + Thymidine <=> AMP + dTMP (R01568, EC 2.7.1.118)
* dTMP + H2O <=> Thymidine + Orthophosphate (R01569, EC 3.1.3.35, 3.1.3.5)
* Thymidine + Orthophosphate <=> Thymine + 2-Deoxy-D-ribose 1-phosphate (R01570, EC 2.4.2.2, 2.4.2.4)
* AMP + Thymidine <=> Adenosine + dTMP (R01571, EC 2.7.1.114)
* Thymidine + Base <=> Deoxynucleoside + Thymine (R02806, EC 2.4.2.6)

[Pathways]
* Pyrimidine metabolism (map00240)
* Metabolic pathways (map01100)
* Nucleotide metabolism (map01232)

[Networks]
* Lysosome (nt06551)

[Classification]
* Compounds with biological roles > Nucleic acids > Nucleosides > Deoxyribonucleosides

[Comment]
* Same as: D12466

[Cross-references]
* CAS: 50-89-5
* PubChem: 3514
* ChEBI: 17748
* KNApSAcK: C00019698
* PDB-CCD: THM[PDBj]
* J-GLOBAL: J4.548I
